Left side:
- K(+) [potassium(1+)] (inside): CHEBI:29103; formula K, charge 1; SMILES [K+]
- L-glutamate [L-glutamate(1−)] (outside): CHEBI:29985; formula C5H8NO4, charge -1; SMILES [NH3+][C@@H](CCC(=O)[O-])C(=O)[O-]
- H(+) [hydron] (outside): CHEBI:15378; formula H, charge 1; SMILES [H+]
- 3 x Na(+) [sodium(1+)] (outside): CHEBI:29101; formula Na, charge 1; SMILES [Na+]
Right side:
- K(+) [potassium(1+)] (outside): CHEBI:29103; formula K, charge 1; SMILES [K+]
- L-glutamate [L-glutamate(1−)] (inside): CHEBI:29985; formula C5H8NO4, charge -1; SMILES [NH3+][C@@H](CCC(=O)[O-])C(=O)[O-]
- H(+) [hydron] (inside): CHEBI:15378; formula H, charge 1; SMILES [H+]
- 3 x Na(+) [sodium(1+)] (inside): CHEBI:29101; formula Na, charge 1; SMILES [Na+]
Reaction SMILES (left to right): [K+].[NH3+][C@@H](CCC(=O)[O-])C(=O)[O-].[Na+].[Na+].[Na+].[H+]>>[K+].[NH3+][C@@H](CCC(=O)[O-])C(=O)[O-].[Na+].[Na+].[Na+].[H+]
Status: approved, transport across a membrane, chemically balanced.

Enzymes curated in Swiss-Prot (19 proteins, 7 organisms):
- Homo sapiens (Human): SLC1A7, Excitatory amino acid transporter 5 (O00341; experimental; PMID:9108121); SLC1A3, Excitatory amino acid transporter 1 (P43003; experimental; PMID:7521911); SLC1A2, Excitatory amino acid transporter 2 (P43004; experimental; PMID:7521911); SLC1A1, Excitatory amino acid transporter 3 (P43005; experimental; PMID:7521911, PMID:7914198); SLC1A6, Excitatory amino acid transporter 4 (P48664; experimental; PMID:7791878)
- Mus musculus (Mouse): Slc1a6, Excitatory amino acid transporter 4 (O35544; by similarity); Slc1a2, Excitatory amino acid transporter 2 (P43006; curator inference; PMID:7698742); Slc1a1, Excitatory amino acid transporter 3 (P51906; by similarity); Slc1a3, Excitatory amino acid transporter 1 (P56564; by similarity); Slc1a7, Excitatory amino acid transporter 5 (Q8JZR4; experimental; PMID:16973698, PMID:32233906)
- Rattus norvegicus (Rat): Slc1a6, Excitatory amino acid transporter 4 (O35921; by similarity); Slc1a3, Excitatory amino acid transporter 1 (P24942; by similarity); Slc1a2, Excitatory amino acid transporter 2 (P31596; experimental; PMID:1448170); Slc1a1, Excitatory amino acid transporter 3 (P51907; by similarity)
- Ambystoma tigrinum (Eastern tiger salamander): SLC1A3, Excitatory amino acid transporter 1 (O57321; by similarity)
- Bos taurus (Bovine): SLC1A3, Excitatory amino acid transporter 1 (P46411; by similarity); SLC1A1, Excitatory amino acid transporter 3 (Q95135; by similarity)
- Canis lupus familiaris (Dog) (Canis familiaris): SLC1A6, Excitatory amino acid transporter 4 (Q9N1R2; by similarity)
- Oryctolagus cuniculus (Rabbit): SLC1A1, Excitatory amino acid transporter 3 (P31597; by similarity)

Literature: PMID:8857541, PMID:9822723

These participants make up RHEA:70699: K(+)(in) + L-glutamate(out) + 3 Na(+)(out) + H(+)(out) = K(+)(out) + L-glutamate(in) + 3 Na(+)(in) + H(+)(in)
Cross-references: Reactome R-HSA-210404.5
